Complex: IgA2 - Ig kappa immunoglobulin complex, constant regions
Organism: Homo sapiens
Complex Portal accession: CPX-6962
Also called: IgA antibody complex
Assembly: Heterotetramer

Membrane-bound or secreted glycoprotein produced by B lymphocytes. In the recognition phase of humoral immunity, the membrane-bound immunoglobulins serve as receptors which, upon binding of a specific antigen, trigger the clonal expansion and differentiation of B lymphocytes into immunoglobulin-secreting plasma cells. Secreted immunoglobulins (also known as antibodies) mediate the effector phase of humoral immunity, which results in the elimination of bound antigens. IgA is the major immunoglobulin class in body secretions such as saliva and breast milk and protects mucosal surfaces from toxins, virus and bacteria by direct neutralization or by prevention of binding to the mucosal surface. Predominantly a monomer in serum, secretory IgA, is a dimer (sometimes trimer and tetramer) associated with a J-chain (P01591) and another polypeptide chain, the secretory component polymeric Ig receptor, PIGR (P01833-PRO_0000014901).

Properties: Immunoglobulins consist of two heavy (H) and two light (L) chain subunits. All subunits both contain extracellular constant and variable domains; the variable domains are omitted from this entry as they are unique to each B cell. The antigen binding site is formed by three regions of sequence variability (the complementarity determining regions, or CDRs) of one heavy chain pairing with the three CDRs of its associated light chain. The variable domains are assembled by a process called V-(D)-J rearrangement and can then be subjected to somatic hypermutations which, after exposure to antigen and selection, allow affinity maturation for a particular antigen. Thus, each immunoglobulin has two antigen binding sites with remarkable affinity for a specific antigen. The CH3 domains of IgA have short tailpieces to which the J-chain binds via disulfide bonds whilst the secretory component is disulfide bonded to one of the CH2 domains of the dimer.

Gene Ontology: plasma membrane (GO:0005886); adaptive immune response (GO:0002250); antigen binding (GO:0003823); immunoglobulin receptor binding (GO:0034987); B cell receptor signaling pathway (GO:0050853); extracellular space (GO:0005615); IgA immunoglobulin complex (GO:0071745)

Components:
1. IGKC (Immunoglobulin kappa constant, UniProt P01834), 2 copies
2. IGHA2 (Immunoglobulin heavy constant alpha 2, UniProt P01877), 2 copies

Reactome: R-HSA-1479277
Evidence: biological system reconstruction evidence based on inference from background scientific knowledge used in manual assertion (ECO:0005547)
References: PMID 20176268